Relations of Homo sapiens GOLGA5 in Comparative Toxicogenomics Database, through Pathway Commons
Pathway Commons computed the links between genes from records about chemicals. Many just mean that two genes share a chemical or a treatment in the cited papers.

GOLGA5 is affected by 17beta-estradiol [PMID 16514628]; CGP 52608 [PMID 28238834]; FR900359 [PMID 37730182]; Lactic Acid [PMID 30851411]; afimoxifene [PMID 16514628]; aflatoxin B1 [PMID 27153756]; copper(II) sulfate [PMID 19549813]; cyclosporin A [PMID 20106945, 25562108, 27989131]; dicrotophos [PMID 28302478]; disodium selenite [PMID 18175754]; fulvestrant [PMID 16514628]; nickel atom [PMID 23195993]; ozone [PMID 35430440]; raloxifene hydrochloride [PMID 16514628]; sodium arsenite [PMID 34032870]; sunitinib [PMID 31533062]; thapsigargin [PMID 22378314]; tunicamycin [PMID 22378314]; valproic acid [PMID 23179753, 25979313, 29154799].
GOLGA5 is in a complex with RORA.